MNXR164901: phospholipase A2

Reaction: a fatty acid + a 2-lyso-(N-arachidonoyl)ethanolamine plasmalogen = an N-(arachidonoyl)ethanolamine plasmalogen + H2O
Not balanced or not checked.
Compounds:
- a fatty acid (MNXM739618; metacycM:Fatty-Acids), CO2*, charge -1, SMILES [*]C(=O)[O-]
- a 2-lyso-(N-arachidonoyl)ethanolamine plasmalogen (MNXM743742; metacycM:2-Lyso-N-Arachidonoyl-Plasmalogens), C27H44NO7P*, charge -1, SMILES [*]/C=C/OC[C@@H](O)COP(=O)([O-])OCCNC(=O)CCC/C=C\C/C=C\C/C=C\C/C=C\CCCCC
- an N-(arachidonoyl)ethanolamine plasmalogen (MNXM743948; metacycM:N-Ara-Ethanolamine-Plasmalogen), C28H43NO8P*2, charge -1, SMILES [*]/C=C/OC[C@H](COP(=O)([O-])OCCNC(=O)CCC/C=C\C/C=C\C/C=C\C/C=C\CCCCC)OC([*])=O
- H2O (WATER; mnx:WATER), H2O, charge 0, SMILES [H]O[H]
EC numbers: 3.1.1.4 (phospholipase A2)

The same reaction in each source database:
- MetaCyc RXN-20552: an N-(arachidonoyl)ethanolamine plasmalogen + H2O => a 2-lyso-(N-arachidonoyl)ethanolamine plasmalogen + a fatty acid + H+
